MNXR120288: 2-aminodecanoate 8-hydroxylase

Reaction: L-2-amino-8-hydroxydecanoate + NADP(+) + H2O = H(+) + 2-Aminodecanoic acid + O2 + NADPH
Mass and charge balanced.
Compounds:
- L-2-amino-8-hydroxydecanoate (MNXM148304; metacycM:CPD-17972), C10H21NO3, charge 0, SMILES CC[C@@H](O)CCCCC[C@H]([NH3+])C(=O)[O-]
- NADP(+) (MNXM5; chebi:58349), C21H25N7O17P3, charge -3, SMILES NC(=O)C1=CC=C[N+]([C@@H]2O[C@H](COP(=O)([O-])OP(=O)([O-])OC[C@H]3O[C@@H](N4C=NC5=C4N=CN=C5N)[C@H](OP(=O)([O-])[O-])[C@@H]3O)[C@@H](O)[C@H]2O)=C1
- H2O (WATER; mnx:WATER), H2O, charge 0, SMILES [H]O[H]
- H(+) (MNXM1; mnx:PROTON), H, charge 1, SMILES [H+]
- 2-Aminodecanoic acid (MNXM29230; chebi:233025), C10H21NO2, charge 0, SMILES CCCCCCCC[C@H](N)C(=O)O
- O2 (MNXM735438; chebi:15379), O2, charge 0, SMILES O=O
- NADPH (MNXM738702; chebi:57783), C21H26N7O17P3, charge -4, SMILES NC(=O)C1=CN([C@@H]2O[C@H](COP(=O)([O-])OP(=O)([O-])OC[C@H]3O[C@@H](N4C=NC5=C4N=CN=C5N)[C@H](OP(=O)([O-])[O-])[C@@H]3O)[C@@H](O)[C@H]2O)C=CC1
EC numbers: 1.14.13

The same reaction in each source database:
- MetaCyc RXN-16681 (2-aminodecanoate 8-hydroxylase): L-2-aminodecanoate + NADPH + H+ + dioxygen => L-2-amino-8-hydroxydecanoate + NADP+ + H2O
- ModelSEED rxn44627 (2-aminodecanoate 8-hydroxylase): NADPH + O2 + H+ + L-2-aminodecanoate = H2O + NADP + (2S)-2-Amino-8-hydroxydecanoic acid
